CMP-3-deoxy-D-manno-octulosonate biosynthesis in Alteromonas mediterranea (strain DSM 17117 / CIP 110805 / LMG 28347 / Deep ecotype)

Class: Nucleotide-sugar biosynthesis

Sub-pathway: CMP-3-deoxy-D-manno-octulosonate from 3-deoxy-D-manno-octulosonate and CTP
Step 1 of 1: 3-deoxy-manno-octulosonate cytidylyltransferase, gene kdsB (MADE_1009420), UniProt B4RYE4, EC 2.7.7.38
  3-deoxy-alpha-D-manno-oct-2-ulosonate + CTP = CMP-3-deoxy-beta-D-manno-octulosonate + diphosphate [RHEA:23448]
  Location: Cytoplasm
  Function: Activates KDO (a required 8-carbon sugar) for incorporation into bacterial lipopolysaccharide in Gram-negative bacteria.
  Evidence for the pathway: by sequence model
